Organism: Homo sapiens

Components:
- CBX6 (Chromobox protein homolog 6, UniProt O95503)
- PCGF2 (Polycomb group RING finger protein 2, UniProt P35227)
- PHC2 (Polyhomeotic-like protein 2, UniProt Q8IXK0)
- RNF2 (E3 ubiquitin-protein ligase RING2, UniProt Q99496)

EC: 2.3.2.27
Evidence: biological system reconstruction evidence based on inference from background scientific knowledge used in manual assertion (ECO:0005547)
References: PMID 26711500, PMID 28087428, PMID 29089522, PMID 33202645, PMID 34009336, PMID 34680880

Complex: Polycomb repressive complex 1, RING2-PCGF2-CBX6-PHC2 variant
Complex Portal accession: CPX-7528
Also called: RING1B-PCGF2-CBX6-PHC2 complex; cPRC1.2 complex; Canonical PRC1 complex

E3 ubiquitin-protein ligase that acts as a transcriptional repressor by mediating the monoubiquitination of Lys-119 of histone H2A, compacting chromatin, stalling RNA polymerase II and transcriptionally silencing genes. CBX6 is critical for development, balancing embyronic stem cell pluripotency and differentiation, and is recruited to chromatin independently of H3K27me3.

Properties: The RING2 and PCGF component associate through extensive contacts between partially hydrophilic surfaces of their RING fingers, forming a heterodimeric RING ubiquitin ligase. The Ub-like motif in RING2 binds the CBX protein. Ub-like motifs of PCGF2/4 proteins bind PHC family members. PRC1 aggregates may form in a cooperativity-driven, hierarchical manner, for example through heterodimerization of RING1-RING2. MBT domain (IPR004092) proteins are often found associated with these complexes.

Gene Ontology: histone ubiquitin ligase activity (H2A-K119 specific) (GO:0140862); chromatin (GO:0000785); heterochromatin formation (GO:0031507); PRC1 complex (GO:0035102); negative regulation of DNA-templated transcription (GO:0045892)